A KEGG ortholog group

Functional classification:
* KEGG Orthology (KO) > Brite Hierarchies > Protein families: genetic information processing > Transcription factors
* KEGG Orthology (KO) > Brite Hierarchies > Protein families: genetic information processing > Ubiquitin system
* Transcription factors > Eukaryotic type > Zinc finger > Cys2His2 BTB-ZF factors
* Ubiquitin system > Ubiquitin ligases (E3) > Multi subunit type E3 > Cul3 complex > Adoptor and target recognizing subunit (BTB)

The ortholog described above: zinc finger and BTB domain-containing protein 26
KEGG ortholog K10505
Symbol: ZBTB26

Genes in model organisms:
* Homo sapiens (human): ZBTB26
* Mus musculus (house mouse): Zbtb26
* Rattus norvegicus (rat): Zbtb26
* Danio rerio (zebrafish): zbtb26
